L-fucose dehydrogenase
Rhea reaction RHEA:75267

Enzyme classification: EC 1.1.1.435, L-fucose dehydrogenase
Equation: D-arabinose + NADP(+) = D-arabinono-1,5-lactone + NADPH + H(+)
Left side:
- D-arabinose [D-arabinopyranose]: CHEBI:46994; formula C5H10O5, charge 0; SMILES OC1OC[C@@H](O)[C@@H](O)[C@@H]1O
- NADP(+) [NADP(3−)]: CHEBI:58349; formula C21H25N7O17P3, charge -3; SMILES NC(=O)c1ccc[n+]([C@@H]2O[C@H](COP(=O)([O-])OP(=O)([O-])OC[C@H]3O[C@@H](n4cnc5c(N)ncnc54)[C@H](OP(=O)([O-])[O-])[C@@H]3O)[C@@H](O)[C@H]2O)c1
Right side:
- D-arabinono-1,5-lactone: CHEBI:194242; formula C5H8O5, charge 0; SMILES O=C1OC[C@@H](O)[C@@H](O)[C@@H]1O
- NADPH [NADPH(4−)]: CHEBI:57783; formula C21H26N7O17P3, charge -4; SMILES NC(=O)C1=CN([C@@H]2O[C@H](COP(=O)([O-])OP(=O)([O-])OC[C@H]3O[C@@H](n4cnc5c(N)ncnc54)[C@H](OP(=O)([O-])[O-])[C@@H]3O)[C@@H](O)[C@H]2O)C=CC1
- H(+) [hydron]: CHEBI:15378; formula H, charge 1; SMILES [H+]
Reaction SMILES (left to right): OC1OC[C@@H](O)[C@@H](O)[C@@H]1O.NC(=O)C1=CC=C[N+]([C@@H]2O[C@H](COP(=O)([O-])OP(=O)([O-])OC[C@H]3O[C@@H](N4C=NC5=C4N=CN=C5N)[C@H](OP(=O)([O-])[O-])[C@@H]3O)[C@@H](O)[C@H]2O)=C1>>O=C1OC[C@@H](O)[C@@H](O)[C@@H]1O.NC(=O)C1=CN([C@@H]2O[C@H](COP(=O)([O-])OP(=O)([O-])OC[C@H]3O[C@@H](N4C=NC5=C4N=CN=C5N)[C@H](OP(=O)([O-])[O-])[C@@H]3O)[C@@H](O)[C@H]2O)C=CC1.[H+]
Status: approved, chemically balanced.

Enzymes curated in Swiss-Prot (13 proteins, 13 organisms):
- Burkholderia multivorans (strain ATCC 17616 / 249): BMULJ_04919, L-fucose dehydrogenase (A0A0H3KNE7; experimental; PMID:23214453)
- Canis lupus familiaris (Dog) (Canis familiaris): DHDH, Trans-1,2-dihydrobenzene-1,2-diol dehydrogenase (Q9TV68; experimental; PMID:11306093)
- Macaca fuscata fuscata (Japanese macaque): DHDH, Trans-1,2-dihydrobenzene-1,2-diol dehydrogenase (Q7JK39; experimental; PMID:11306093)
- Oryctolagus cuniculus (Rabbit): DHDH, Trans-1,2-dihydrobenzene-1,2-diol dehydrogenase (Q9TV70; experimental; PMID:11306093)
- Sus scrofa (Pig): DHDH, Trans-1,2-dihydrobenzene-1,2-diol dehydrogenase (Q9TV69; experimental; PMID:11306093)
- Bos taurus (Bovine): DHDH, Trans-1,2-dihydrobenzene-1,2-diol dehydrogenase (Q148L6; by similarity)
- Danio rerio (Zebrafish) (Brachydanio rerio): dhdh, Trans-1,2-dihydrobenzene-1,2-diol dehydrogenase (Q642M9; by similarity)
- Homo sapiens (Human): DHDH, Trans-1,2-dihydrobenzene-1,2-diol dehydrogenase (Q9UQ10; by similarity)
- Macaca fascicularis (Crab-eating macaque) (Cynomolgus monkey): DHDH, Trans-1,2-dihydrobenzene-1,2-diol dehydrogenase (Q9TQS6; by similarity)
- Mus musculus (Mouse): Dhdh, Trans-1,2-dihydrobenzene-1,2-diol dehydrogenase (Q9DBB8; by similarity)
- Pongo abelii (Sumatran orangutan) (Pongo pygmaeus abelii): DHDH, Trans-1,2-dihydrobenzene-1,2-diol dehydrogenase (Q5R5J5; by similarity)
- Xenopus laevis (African clawed frog): dhdh, Trans-1,2-dihydrobenzene-1,2-diol dehydrogenase (Q6DKE0; by similarity)
- Xenopus tropicalis (Western clawed frog) (Silurana tropicalis): dhdh, Trans-1,2-dihydrobenzene-1,2-diol dehydrogenase (Q6DF30; by similarity)

Literature: PMID:23214453
